A compound

Properties
* Formula: C20H34O(C5H8)n

Reactions
* this compound + NAD+ <=> ditrans,polycis-Polyprenal + NADH + H+ (R13402, EC 1.1.1.441)

Pathways
* N-Glycan biosynthesis (map00510)
* Terpenoid backbone biosynthesis (map00900)
* Biosynthesis of terpenoids and steroids (map01062)
* Metabolic pathways (map01100)
* Biosynthesis of secondary metabolites (map01110)

Classification
* Lipids > PR  Prenol lipids > PR00 Other Prenol lipids

Name of this compound: Polyprenol
KEGG compound C06081
Also called: ditrans,polycis-Polyprenol

Comment
* Generic compound in reaction hierarchy

Cross-references
* PubChem: 8347
